L19_leader regulon
Lactobacillus brevis ATCC 367, RegPrecise 3

Biological process: Ribosome biogenesis
Regulator family: RF00556
Regulog: L19_leader - Lactobacillaceae
Regulator type: RNA regulatory element
Size: 1 genes in 1 operons
Method: comparative genomics reconstruction; positions are relative to the first gene's start codon

Regulated operons:
- rplS. Element: AACAACATTCCGCTG... at -58 (score 25.4). Genes: rplS (LVIS_0939): LSU ribosomal protein L19p.
